Category: Pseudoxanthoma Elasticum
Organism: Homo sapiens
Source: DisGeNet, disease

Members (4):
- ABCC6, ENPP1, XYLT1, XYLT2